Organism: Arabidopsis thaliana
Source: PlantGSEA

Genes (18):
- ACR7 (ACT domain repeat 7)
- AG (K-box region and MADS-box transcription factor family protein)
- AP1 (K-box region and MADS-box transcription factor family protein)
- AP3 (K-box region and MADS-box transcription factor family protein)
- ASN1 (glutamine-dependent asparagine synthase 1)
- AT3G19390 (Granulin repeat cysteine protease family protein)
- AT3G52470 (Late embryogenesis abundant (LEA) hydroxyproline-rich glycoprotein family)
- AT4G14090 (UDP-Glycosyltransferase superfamily protein)
- AT5G03230 (senescence regulator (Protein of unknown function, DUF584))
- AT5G49770 (Leucine-rich repeat protein kinase family protein)
- AT5G60630 (uncharacterized protein)
- BGLU15 (beta glucosidase 15)
- bZIP (basic leucine-zipper 8)
- CAL (K-box region and MADS-box transcription factor family protein)
- HB51 (homeobox 51)
- MYB17 (myb domain protein 17)
- SUS4 (sucrose synthase 4)
- TLP8 (tubby like protein 8)

Set: LFY_CONFIRMED
Confirmed target genes of transcription factor: LFY
Collection: other
